Integrin family cell surface interactions

Organism: Homo sapiens
Source: NCI-Nature Pathway Interaction Database integrin_cs_pathway

Steps (the source gives no order):

Step 1: Complex assembly
Inputs: alphav/beta1 Integrin
Location: integral to membrane
Where:
  alphav/beta1 Integrin = complex of beta1 integrin (ITGB1), alphaV Integrin (ITGAV)

Step 2: Complex assembly
Inputs: alpha4/beta1 Integrin
Location: integral to membrane
Where:
  alpha4/beta1 Integrin = complex of beta1 integrin (ITGB1), alpha4 Integrin (ITGA4)

Step 3: Complex assembly
Inputs: alpha11/beta1 Integrin
Location: integral to membrane
Where:
  alpha11/beta1 Integrin = complex of beta1 integrin (ITGB1), alpha11 Integrin (ITGA11)

Step 4: Complex assembly
Inputs: alphaM/beta2 Integrin
Location: integral to membrane
Where:
  alphaM/beta2 Integrin = complex of alphaM Integrin (ITGAM), beta2 Integrin (ITGB2)

Step 5: Complex assembly
Inputs: alpha2/beta1 Integrin
Location: integral to membrane
Where:
  alpha2/beta1 Integrin = complex of beta1 integrin (ITGB1), alpha2 Integrin (ITGA2)

Step 6: Complex assembly
Inputs: alpha6/beta1 Integrin
Location: integral to membrane
Where:
  alpha6/beta1 Integrin = complex of beta1 integrin (ITGB1), alpha6 Integrin (ITGA6)

Step 7: Complex assembly
Inputs: alpha10/beta1 Integrin
Location: integral to membrane
Where:
  alpha10/beta1 Integrin = complex of beta1 integrin (ITGB1), alpha10 Integrin (ITGA10)

Step 8: Complex assembly
Inputs: alpha6/beta4 Integrin {active, form 2}
Location: integral to membrane
Where:
  alpha6/beta4 Integrin {active, form 2} = complex of beta4 integrin (ITGB4), alpha6 Integrin (ITGA6)

Step 9: Complex assembly
Inputs: alphaE/beta7 Integrin
Location: integral to membrane
Where:
  alphaE/beta7 Integrin = complex of alphaE Integrin (ITGAE), beta7 Integrin (ITGB7)

Step 10: Complex assembly
Inputs: alphav/beta8 Integrin
Location: integral to membrane
Where:
  alphav/beta8 Integrin = complex of alphaV Integrin (ITGAV), beta8 Integrin (ITGB8)

Step 11: Complex assembly
Inputs: alpha8/beta1 Integrin
Location: integral to membrane
Where:
  alpha8/beta1 Integrin = complex of beta1 integrin (ITGB1), alpha8 Integrin (ITGA8)

Step 12: Complex assembly
Inputs: alpha1/beta1 Integrin
Location: integral to membrane
Where:
  alpha1/beta1 Integrin = complex of beta1 integrin (ITGB1), alpha1 Integrin (ITGA1)

Step 13: Complex assembly
Inputs: alpha5/beta1 Integrin
Location: integral to membrane
Where:
  alpha5/beta1 Integrin = complex of beta1 integrin (ITGB1), alpha5 Integrin (ITGA5)

Step 14: Complex assembly
Inputs: alpha7X2/beta1 Integrin
Where:
  alpha7X2/beta1 Integrin = complex of beta1 integrin (ITGB1), alpha7X2 Integrin (ITGA7)

Step 15: Complex assembly
Inputs: alphav/beta3 Integrin
Location: integral to membrane
Where:
  alphav/beta3 Integrin = complex of beta3 Integrin (ITGB3), alphaV Integrin (ITGAV)

Step 16: Complex assembly
Inputs: alpha4/beta7 Integrin
Location: integral to membrane
Where:
  alpha4/beta7 Integrin = complex of alpha4 Integrin (ITGA4), beta7 Integrin (ITGB7)

Step 17: Complex assembly
Inputs: alpha9/beta1 Integrin
Location: integral to membrane
Where:
  alpha9/beta1 Integrin = complex of beta1 integrin (ITGB1), alpha9 Integrin (ITGA9)

Step 18: Complex assembly
Inputs: alpha3/beta1 Integrin
Location: integral to membrane
Where:
  alpha3/beta1 Integrin = complex of beta1 integrin (ITGB1), alpha3 Integrin (ITGA3)

Step 19: Complex assembly
Inputs: alpha9/beta1 Integrin
Location: integral to membrane

Step 20: Complex assembly
Inputs: alphaX/beta2 Integrin
Location: integral to membrane
Where:
  alphaX/beta2 Integrin = complex of alphaX Integrin (ITGAX), beta2 Integrin (ITGB2)

Step 21: Complex assembly
Inputs: alpha4/beta1 Integrin
Location: integral to membrane

Step 22: Complex assembly
Inputs: alphaL/beta2 Integrin
Location: integral to membrane
Where:
  alphaL/beta2 Integrin = complex of beta2 Integrin (ITGB2), alphaL Integrin (ITGAL)

Step 23: Complex assembly
Inputs: alpha7/beta1 Integrin {form 2}
Where:
  alpha7/beta1 Integrin {form 2} = complex of beta 1 Integrin (ITGB1), alpha7 Integrin (ITGA7)

Step 24: Complex assembly
Inputs: alphaD/beta2 Integrin
Location: integral to membrane
Where:
  alphaD/beta2 Integrin = complex of beta2 Integrin (ITGB2), alphaD Integrin (ITGAD)

Step 25: Complex assembly
Inputs: alpha7X1/beta1 Integrin
Where:
  alpha7X1/beta1 Integrin = complex of beta1 integrin (ITGB1), alpha7X1 Integrin (ITGA7)

Step 26: Complex assembly
Inputs: alphav/beta6 Integrin
Location: integral to membrane
Where:
  alphav/beta6 Integrin = complex of alphaV Integrin (ITGAV), beta6 Integrin (ITGB6)

Step 27: Complex assembly
Inputs: alphav/beta5 Integrin
Location: integral to membrane
Where:
  alphav/beta5 Integrin = complex of beta5 Integrin (ITGB5), alphaV Integrin (ITGAV)

Step 28: Complex assembly
Inputs: alphaIIb/beta3 Integrin
Location: integral to membrane
Where:
  alphaIIb/beta3 Integrin = complex of alphaIIb Integrin (ITGA2B), beta3 Integrin (ITGB3)

Participating genes (26): ITGA1, ITGA10, ITGA11, ITGA2, ITGA2B, ITGA3, ITGA4, ITGA5, ITGA6, ITGA7, ITGA8, ITGA9, ITGAD, ITGAE, ITGAL, ITGAM, ITGAV, ITGAX, ITGB1, ITGB2, ITGB3, ITGB4, ITGB5, ITGB6, ITGB7, ITGB8